Regulon: NadR regulon
Species: Escherichia coli str. K-12 substr. MG1655
Database: RegPrecise 3
Biological process: NAD biosynthesis
Effector: NAD
Regulator family: NadR
Regulator locus tag: b4390
Regulog: NadR - Enterobacteriales
Regulator type: Transcription factor
Regulation mode: repressor
Size: 4 genes in 3 operons
Method: comparative genomics reconstruction; positions are relative to the first gene's start codon

Regulated operons:
Operon nadA-pnuC
  Site: TGTTTAGCATATAAAACA at -90 (score 6.4)
  nadA (b0750): Quinolinate synthetase (EC 4.1.99.-)
  pnuC (b0751): Ribosyl nicotinamide transporter, PnuC-like
Operon pncB
  Site: TGTTTATTGTACTAAACG at -47 (score 5.9)
  pncB (b0931): Nicotinate phosphoribosyltransferase (EC 2.4.2.11)
Operon nadB
  Site: TGTTTAGTAAATTAAACA at -24 (score 6.4)
  nadB (b2574): L-aspartate oxidase (EC 1.4.3.16)
